Alkaptonuria (SMP0000169, PW000180)

Organism: Homo sapiens
Category: Metabolite Pathway / Disease

Summary:
Alkaptonuria (Homogentisic acid oxidase deficiency) is an autosomal recessive disease caused by a mutation in the HGD gene which codes for homogentisate 1,2-dioxygenase. A mutation in this enzyme results in accumulation of homogentisic acid in urine. Symptoms, which present in adulthood, include arthritis, black or brown urine, and urolithiasis. Treatment includes a low-protein diet with vitamin C.

Reactions and transport:
1. L-Tyrosine => Tyramine + Carbon dioxide; catalyst: Aromatic-L-amino-acid decarboxylase (DDC); EC 4.1.1.28; in Cytosol
2. Oxygen + Tyramine + Water => Homovanillin + Ammonia + Hydrogen peroxide; catalyst: Amiloride-sensitive amine oxidase [copper-containing] (AOC1); EC 1.4.3.22; in Cytosol
3. Homovanillin + NADP + Water => NADPH + p-Hydroxyphenylacetic acid; catalyst: Aldehyde dehydrogenase, dimeric NADP-preferring (ALDH3A1); EC 1.2.1.5; in Cytosol
4. Water + Homovanillin + NAD => Homovanillic acid + Hydrogen Ion + NADH; catalyst: Aldehyde dehydrogenase, dimeric NADP-preferring (ALDH3A1); EC 1.2.1.5; in Cytoplasm
5. Oxygen + Tyramine + Water => Homovanillin + Ammonia + Hydrogen peroxide; catalyst: Amine oxidase [flavin-containing] A (MAOA); EC 1.4.3.4; in Cytosol
6. Oxygen + Tyramine => Water + Dopamine; catalyst: Tyrosinase (TYR); EC 1.14.18.1; in Cell Membrane
7. Oxygen + Dopamine + Water => 3,4-Dihydroxyphenylacetaldehyde + Ammonia + Hydrogen peroxide; catalyst: Amine oxidase [flavin-containing] A (MAOA); EC 1.4.3.4; in Mitochondrial Outer Membrane
8. Water + NAD + 3,4-Dihydroxyphenylacetaldehyde => Hydrogen Ion + 3,4-Dihydroxybenzeneacetic acid + NADH; catalyst: 3,4-Dihydroxyphenylacetaldehyde (HAAO); EC 1.13.11.6; in Cytoplasm
9. 3,4-Dihydroxybenzeneacetic acid + Guaiacol => Homovanillic acid + Pyrocatechol; catalyst: Catechol O-methyltransferase (COMT); EC 2.1.1.6; in Cytoplasm
10. Dopamine + Guaiacol => 3-Methoxytyramine + Pyrocatechol; catalyst: Catechol O-methyltransferase (COMT); EC 2.1.1.6; in Cytoplasm
11. 3-Methoxytyramine + Oxygen + Water => Ammonia + Hydrogen peroxide + Homovanillin; catalyst: Amine oxidase [flavin-containing] A (MAOA); EC 1.4.3.4; in Mitochondrial Outer Membrane
12. Oxygen + Ascorbic acid + Dopamine => Norepinephrine + Dehydroascorbic acid + Water; catalyst: Dopamine beta-hydroxylase (DBH); EC 1.14.17.1; in Cell Membrane
13. Norepinephrine + Oxygen + Water => Ammonia + Hydrogen peroxide + 3,4-Dihydroxymandelaldehyde; catalyst: Amine oxidase [flavin-containing] A (MAOA); EC 1.4.3.4; in Cytosol
14. NAD + 3,4-Dihydroxymandelaldehyde => 3,4-Dihydroxyphenylglycol + NADH; catalyst: Alcohol dehydrogenase 1A (ADH1A); EC 1.1.1.1; in Cytosol
15. 3,4-Dihydroxyphenylglycol + Guaiacol => Vanylglycol + Pyrocatechol; catalyst: Catechol O-methyltransferase (COMT); EC 2.1.1.6; in Cytosol
16. NAD + 3,4-Dihydroxymandelaldehyde + Water => 3,4-Dihydroxymandelic acid + Hydrogen Ion + NADH; catalyst: Aldehyde dehydrogenase, dimeric NADP-preferring (ALDH3A1); EC 1.2.1.5; in Cytosol
17. 3,4-Dihydroxymandelic acid + Guaiacol => Pyrocatechol + Vanillylmandelic acid; catalyst: Catechol O-methyltransferase (COMT); EC 2.1.1.6; in Cytosol
18. Norepinephrine + Guaiacol => Normetanephrine + Pyrocatechol; catalyst: Catechol O-methyltransferase (COMT); EC 2.1.1.6; in Cytosol
19. Oxygen + Normetanephrine + Water => Ammonia + Hydrogen peroxide + 3-Methoxy-4-hydroxyphenylglycolaldehyde; catalyst: Amine oxidase [flavin-containing] A (MAOA); EC 1.4.3.4; in Cytosol
20. NADP + 3-Methoxy-4-hydroxyphenylglycolaldehyde + Water => Vanillylmandelic acid + NADPH; catalyst: Aldehyde dehydrogenase, dimeric NADP-preferring (ALDH3A1); EC 1.2.1.5; in Cytosol
21. Norepinephrine + S-Adenosylmethionine => S-Adenosylhomocysteine + Epinephrine; catalyst: Phenylethanolamine N-methyltransferase (PNMT); EC 2.1.1.28; in Cytosol
22. Oxygen + Epinephrine + Water => Methylamine + Hydrogen peroxide + 3,4-Dihydroxymandelaldehyde; catalyst: Amine oxidase [flavin-containing] A (MAOA); EC 1.4.3.4; in Cytosol
23. Epinephrine + Guaiacol => Pyrocatechol + Metanephrine; catalyst: Catechol O-methyltransferase (COMT); EC 2.1.1.6; in Cytosol
24. Oxygen + Metanephrine + Water => Ammonia + Hydrogen peroxide + 3-Methoxy-4-hydroxyphenylglycolaldehyde; catalyst: Amine oxidase [flavin-containing] A (MAOA); EC 1.4.3.4; in Cytosol
25. Tyramine + Oxygen => Water + L-Dopa; catalyst: Tyrosinase (TYR); EC 1.14.18.1; in Melanosome Membrane
26. Oxygen + 2 L-Dopa => 2 Dopaquinone + 2 Water; catalyst: Tyrosinase (TYR); EC 1.14.18.1; in Cytosol
27. Dopaquinone => Leucodopachrome
28. Leucodopachrome => L-Dopachrome; in Cytosol
29. L-Dopachrome => 5,6-Dihydroxyindole-2-carboxylic acid; catalyst: L-dopachrome tautomerase (DCT); EC 5.3.3.12; in Cytosol
30. Oxygen + 2 5,6-Dihydroxyindole-2-carboxylic acid => Melanin + Water; catalyst: Tyrosinase (TYR); EC 1.14.18.1; in Cytosol
31. Oxygen + L-Dopachrome => 5,6-Dihydroxyindole + Water; catalyst: Tyrosinase (TYR); EC 1.14.18.1; in Cytosol
32. Oxygen + 5,6-Dihydroxyindole => Indole-5,6-quinone + Water; catalyst: Tyrosinase (TYR); EC 1.14.18.1; in Cytosol
33. Indole-5,6-quinone => Melanin; in Cytosol
34. Oxygen + L-Dopa + Tetrahydrobiopterin => 4a-Hydroxytetrahydrobiopterin + Dopamine; catalyst: Aromatic-L-amino-acid decarboxylase (DDC); EC 4.1.1.28; in Cytosol
35. Oxoglutaric acid + L-Tyrosine <=> 4-Hydroxyphenylpyruvic acid + L-Glutamic acid; in Cytosol
36. 4-Hydroxyphenylpyruvic acid => 2-Hydroxy-3-(4-hydroxyphenyl)propenoic acid; catalyst: Macrophage migration inhibitory factor (MIF); in Cytosol
37. 4-Hydroxyphenylpyruvic acid + Oxygen => Carbon dioxide + Homogentisic acid; in Cytosol
38. Oxygen + Homogentisic acid => Maleylacetoacetic acid; catalyst: Homogentisate 1,2-dioxygenase (HGD); EC 1.13.11.5; in Cytosol
39. Maleylacetoacetic acid => 4-Fumarylacetoacetic acid; catalyst: Maleylacetoacetate isomerase (GSTZ1); in Cytosol
40. 4-Fumarylacetoacetic acid + Water => Acetoacetic acid + Fumaric acid; catalyst: Fumarylacetoacetase (FAH); EC 3.7.1.2; in Cytosol
41. L-Aspartic acid + Oxoglutaric acid => Oxalacetic acid + L-Glutamic acid; catalyst: Aspartate aminotransferase, cytoplasmic (GOT1); in Cytosol

Linked pathways:
Thyroid Hormone Synthesis (SMP0000716) via L-Tyrosine; Phenylalanine and Tyrosine Metabolism (SMP0000008) via L-Tyrosine

Proteins:
Amiloride-sensitive amine oxidase [copper-containing] (AOC1, P19801); Phenylethanolamine N-methyltransferase (PNMT, P11086); Amine oxidase [flavin-containing] A (MAOA, P21397); Homogentisate 1,2-dioxygenase (HGD, Q93099); Maleylacetoacetate isomerase (GSTZ1, O43708); 3-hydroxyanthranilate 3,4-dioxygenase (HAAO, P46952); Tyrosinase (TYR, P14679); Macrophage migration inhibitory factor (MIF, P14174); Catechol O-methyltransferase (COMT, P21964); Aspartate aminotransferase, cytoplasmic (GOT1, P17174); Aromatic-L-amino-acid decarboxylase (DDC, P20711); Aldehyde dehydrogenase, dimeric NADP-preferring (ALDH3A1, P30838); Dopamine beta-hydroxylase (DBH, P09172); Fumarylacetoacetase (FAH, P16930); L-dopachrome tautomerase (DCT, P40126); Alcohol dehydrogenase 1A (ADH1A, P07327)

Metabolites:
2-Hydroxy-3-(4-hydroxyphenyl)propenoic acid; 3,4-Dihydroxybenzeneacetic acid; 3,4-Dihydroxymandelaldehyde; 3,4-Dihydroxymandelic acid; 3,4-Dihydroxyphenylacetaldehyde; 3,4-Dihydroxyphenylglycol; 3-Methoxy-4-hydroxyphenylglycolaldehyde; 3-Methoxytyramine; 4-Fumarylacetoacetic acid; 4-Hydroxyphenylpyruvic acid; 4a-Hydroxytetrahydrobiopterin; 5,6-Dihydroxyindole; 5,6-Dihydroxyindole-2-carboxylic acid; Acetoacetic acid; Ammonia; Ascorbic acid; Carbon dioxide; Dehydroascorbic acid; Dopamine; Dopaquinone; Epinephrine; Fumaric acid; Guaiacol; Homogentisic acid; Homovanillic acid; Homovanillin; Hydrogen Ion; Hydrogen peroxide; Indole-5,6-quinone; L-Aspartic acid; L-Dopa; L-Dopachrome; L-Glutamic acid; L-Tyrosine; Leucodopachrome; Maleylacetoacetic acid; Melanin; Metanephrine; Methylamine; NAD; NADH; NADP; NADPH; Norepinephrine; Normetanephrine; Oxalacetic acid; Oxoglutaric acid; Oxygen; Pyrocatechol; S-Adenosylhomocysteine; S-Adenosylmethionine; Tetrahydrobiopterin; Tyramine; Vanillylmandelic acid; Vanylglycol; Water; p-Hydroxyphenylacetic acid

References:
PMID 9529363, PMID 12872815, PMID 8782815, PMID 9154114, PMID 12501223, PMID 20301627, PMID 23511227, PMID 25635379, PMID 6577005, PMID 21633705, PMID 7678807, PMID 4387001, PMID 16734418, PMID 10652282, PMID 23157446, PMID 22745813, PMID 1973834, PMID 7908801, PMID 7999802, PMID 1974457